STK35 (Homo sapiens): relations recorded in Comparative Toxicogenomics Database

STK35 is affected by 2-palmitoylglycerol [PMID 37199045]; arsenite(3-) [PMID 23974009]; benzo[a]pyrene [PMID 27901495]; cobalt dichloride [PMID 19320972]; dicrotophos [PMID 28302478]; formaldehyde [PMID 20655997]; hydrogen peroxide [PMID 18951874]; nickel sulfate [PMID 22714537]; paracetamol [PMID 29067470]; sodium arsenite [PMID 22714537]; sunitinib [PMID 31533062]; theophylline [PMID 18951874]; thimerosal [PMID 27188386]; urethane [PMID 28818685]; valproic acid [PMID 17292431, 25979313].